Complex: Interleukin-1 beta ligand-decoy receptor type 2 complex
Organism: Homo sapiens
Complex Portal accession: CPX-522
Also called: Catabolin-IL1R2-IL1AP complex; IL1F2-IL1R2-IL1AP complex; IL1B-IL1R2-IL1AP complex; IL1B-IL1R2-IL1RAP complex; IL1B-IL1RT2-IL1AP complex; IL1B-IL1Rbeta-IL1AP complex
Assembly: Heterotrimer

A decoy receptor complex which acts by competitively binding both IL1B and IL1RAP with high affinity, preventing their binding to IL1R1 thus inhibiting IL1 induced inflammation Non-signaling IL1R2 is the predominant IL1 binding receptor expressed by monocytes, neutrophils and B cells. Regulatory T-cells also express membrane-bound and soluble IL1R2 (sIL1R2) but pro-inflammatory molecules are thought to inhibit IL1R2 expression. Plasma of healthy individuals are thought to contain high levels of sIL1R2, while defective or increased expression sIL1R2 in tissue or bodily fluids are ascribed to a range of pathological conditions, including critical autoimmune diseases, tumours and neuroinflammatory diseases.

Properties: IL1B, the ligand component of this complex is a 12-stranded beta sheet structure arranged in 3 similar lobes around a central axis, with the loop between strands 4 and 5 thought to play a role in receptor binding.IL1B is synthesized as a precursor protein and remains inactive until enzymatic cleavage and removal of the n-terminus by caspase-1 (CPX-952), caspase-8 (CPX-975) or other cysteine proteases. Proteolytic processing unmasks key residues, enabling IL1B's signature C-terminal beta-trefoil motif to interact with its receptor. IL1R2 exists as both a membrane-bound as well as a truncated soluble receptor. Containing three Ig-like domains in its extracellular portion, IL1R2's extracellular domain is similar to that of IL1A and the anatgonist, IL1RA (P18510). Upon IL1 binding, IL1R2 interacts with its coreceptor, IL1RAP, thereby competing with IL1R1 for IL1 binding. Unlike, IL1R1, IL1R2 lacks the Toll/IL-1-resistance (TIR) domain, making it unable to interact with MyD88 (Q99836) and initiate signal transduction.

Gene Ontology: interleukin-1, Type II, blocking receptor activity (GO:0004910); interleukin-1 receptor complex (GO:0045323); negative regulation of inflammatory response (GO:0050728); negative regulation of interleukin-1-mediated signaling pathway (GO:2000660); monocyte differentiation (GO:0030224); negative regulation of interleukin-1 beta production (GO:0032691); plasma membrane (GO:0005886)

Components:
IL1B processed chain (Interleukin-1 beta, UniProt P01584-PRO_0000015302), 1 copy
IL1R2 (Interleukin-1 receptor type 2, UniProt P27930), 1 copy
IL1RAP (Interleukin-1 receptor accessory protein, UniProt Q9NPH3), 1 copy

PDB structures: 3O4O
Evidence: physical interaction evidence used in manual assertion (ECO:0000353); intact:EBI-3861725
References: PMID 20802483, PMID 27264686, PMID 33391283, PMID 23847621